Organism: Homo sapiens
EC: 2.7.7.52
Specific function: Uridylyltransferase that mediates the terminal uridylation of some specific RNAs. Not involved in uridylation of precursor let-7 (pre-let-7) miRNA. Does not play a role in replication-dependent histone mRNA degradation.

Associated metabolites
Uridine triphosphate; Pyrophosphate

Gene Ontology
Biological process: RNA 3'-end processing
Molecular function: nucleic acid binding; RNA uridylyltransferase activity; zinc ion binding; metal ion binding

Protein: Terminal uridylyltransferase 7 (gene ZCCHC6, UniProt Q5VYS8, HMDBP11985, locus 9q21); also called TUTase 7, Zinc finger CCHC domain-containing protein 6